Drug: Bevasiranib sodium (USAN)
KEGG drug D08874

## Properties
Formula: C401H463N153Na40O290P40
Exact mass: 14218.1598
Mol weight: 14224.3593

## Efficacy
Aging-related macular degeneration therapeutic agent, Angiogenesis inhibitor

## Targets
VEGFA (mRNA)

## Pathways of the targets
VEGF signaling pathway (hsa04370)

## Classification
Target-based classification of drugs > Cytokines and receptors > Cytokines > Growth factors (RTK-binding) > VEGFA

## Comment
siRNA inhibitor of Vascular Endothelial Growth Factor (VEGF) production
Treatment of wet age-related macular degeneration

## Cross-references
CAS: 849758-52-7
PubChem: 96025557
» Japanese version   » Back
